MNXR122683: RXN-9181.c

Reaction: hemigossypolone-6-methyl ether = 2,8-Dihydroxy-4-isopropyl-3-methoxy-6-methyl-1-naphthaldehyde
Not balanced or not checked.

The same reaction in each source database:
- MetaCyc RXN-9181: hemigossypol-6-methyl ether => hemigossypolone-6-methyl ether
- ModelSEED rxn25425 (RXN-9181.c): hemigossypol-6-methyl ether = hemigossypolone-6-methyl ether
